Characterised fungal biosynthetic genes: HC-toxin (FunBGCs)

Organism: Bipolaris zeicola SB111

Genes, in cluster order
- TOXG (AAD47837.1; 389 aa, +): alanine racemase TOXG. EC 5.1.1.1

References: PMID 10671527